MNXR193018: chlorophyll(ide) b reductase

Reaction: 71-hydroxychlorophyll a2 (MNXM1132296) + NAD(P) (MNXM137) = chlorophyll b2 (MNXM1136034) + NAD(P)H (MNXM162231)
Not balanced or not checked.
Compounds:
- 71-hydroxychlorophyll a2 (MNXM1132296; metacycM:CPD-22997), C55H69MgN4O6, charge -1, SMILES C=CC1=C(CO)/C2=C/C3=C(C=C)C(C)=C4/C=C5\N=C(C6=C7C(=C(C)/C(=C/C1=N2)N7[Mg]N43)C(=O)[C-]6C(=O)OC)[C@@H](CCC(=O)OC/C=C(\C)CCC[C@H](C)CCC[C@H](C)CCCC(C)C)[C@@H]5C
- NAD(P) (MNXM137; metacycM:NAD-P-OR-NOP), C21H25N7O14P2*, charge -1, SMILES [*]O[C@@H]1[C@H](O)[C@@H](COP(=O)([O-])OP(=O)([O-])OC[C@H]2O[C@@H]([N+]3=CC=CC(C(N)=O)=C3)[C@H](O)[C@@H]2O)O[C@H]1N1C=NC2=C(N)N=CN=C21
- chlorophyll b2 (MNXM1136034; metacycM:CPD-22996), C55H68MgN4O6, charge 0, SMILES C=CC1=C(C=O)C2=CC3=C(C=C)C(C)=C4C=C5[C@@H](C)[C@H](CCC(=O)OC/C=C(\C)CCC[C@H](C)CCC[C@H](C)CCCC(C)C)C6=N5~[Mg]5(N43)N3C(=CC1=N2~5)C(C)=C1C(=O)[C@H](C(=O)OC)C6=C13
- NAD(P)H (MNXM162231; metacycM:NADH-P-OR-NOP), C21H26N7O14P2*, charge -2, SMILES [*]O[C@@H]1[C@H](O)[C@@H](COP(=O)([O-])OP(=O)([O-])OC[C@H]2O[C@@H](N3C=CCC(C(N)=O)=C3)[C@H](O)[C@@H]2O)O[C@H]1N1C=NC2=C1N=CN=C2N
EC numbers: 1.1.1.294 (chlorophyll(ide) b reductase)

The same reaction in each source database:
- MetaCyc RXN-21292: 71-hydroxychlorophyll a2 + NAD(P)+ <= chlorophyll b2 + NAD(P)H
